DDHD1 (Phospholipase DDHD1, Q8NEL9, 2), Homo sapiens

Lipid metabolism enzyme curated in SwissLipids (SLP:000001079). Curated reactions: 1.

- H2O + 1,2-di-(9Z-octadecenoyl)-sn-glycero-3-phosphate => (9Z)-octadecenoate + H+ + 2-(9Z-octadecenoyl)-sn-glycero-3-phosphate [RHEA:45129]